A human signalling or metabolic network element (an asterisk marks a variant)

Definition:
SERPINC1 -| (F2a,F9a,F10a,F11a,F12a)

Steps:
(1) SERPINC1 inhibits (F2a,F9a,F10a,F11a,F12a) (Thrombin, Coagulation factor IXa, Coagulation factor Xa, Coagulation factor XIa, Coagulation factor XIIa).

Metabolites:
Thrombin (C00752)
Coagulation factor IXa (C03259)
Coagulation factor Xa (C01065)
Coagulation factor XIa (C03262)
Coagulation factor XIIa (C03379)

Genes:
SERPINC1; serpin family C member 1 (GeneID 462)

This network is Regulation of coagulation cascade, AT3.
KEGG network element N01519, Homo sapiens
Type: Reference

Network maps:
Coagulation cascade (nt06514)

Pathways:
Complement and coagulation cascades (hsa04610)

References:
Bhakuni T et al. Role of heparin and non heparin binding serpins in coagulation and angiogenesis: A complex interplay. Arch Biochem Biophys 604:128-42 (2016) doi:10.1016/j.abb.2016.06.018
